L-histidine biosynthesis in Kluyveromyces marxianus (Yeast) (Candida kefyr)

Class: Amino-acid biosynthesis

Sub-pathway: L-histidine from 5-phospho-alpha-D-ribose 1-diphosphate
Step 6 of 9: Imidazoleglycerol-phosphate dehydratase, gene HIS3, UniProt Q6JV40, EC 4.2.1.19
  D-erythro-1-(imidazol-4-yl)glycerol 3-phosphate = 3-(imidazol-4-yl)-2-oxopropyl phosphate + H2O [RHEA:11040]
